AT4G12500, bifunctional inhibitor/lipid-transfer protein/seed storage 2S albumin-like protein (Arabidopsis thaliana)
============================================================

Lipid-related gene in the LIPID MAPS Proteome Database (LMP010748). Gene ID 826862. UniProt Q9SU33.

Synonyms: T1P17.90; T1P17_90
Alternate names: bifunctional inhibitor/lipid-transfer protein/seed storage 2S albumin-like protein